Curated chemical-gene interactions, Comparative Toxicogenomics Database
Organism: Eisenia andrei

The compound results in decreased activity of protein:
- ACHE (PMID 23666323)

The compound results in increased activity of protein:
- CAT (PMID 23666323)

Interactions in context:
- metolachlor promotes the reaction [the compound results in decreased activity of ACHE protein] (PMID 23666323)

Effects on cell and tissue processes:
- the compound results in increased glutathione transferase activity (PMID 23666323)

Compound: Temefos (MeSH D000002)
